sorafenib-resistant FLT3 mutants

Organism: Homo sapiens
Source: Reactome R-HSA-9702624

Parent pathway: Drug resistance of FLT3 mutants

Sorafenib is a first generation type II tyrosine kinase inhibitor with broad specificity for receptor tyrosine kinases including FLT3. This pathway describes FLT3 mutants that are resistant to sorafenib-mediated inhibition (Nguyen et al 2017; Linblad et al, 2017;reviewed in Kazi and Roonstrand, 2019).
PMID: 31066629, 28077790, 26999641

Steps:

Reaction 1: sorafenib-resistant FLT3 mutants don't bind sorafenib
The following FLT3 mutants are resistant to sorafenib:
FLT3 A848P (von Bubnof et al, 2010)
FLT3 F691I Albers et al, 2013)
FLT3 F691L (Albers et al, 2013; Baker et al, 2013)
FLT3 Y842H (partial: Albers et al, 2013)
FLT3 D835A (Nguyen et al, 2017)
FLT3 D835F (Smith et al, 2012; 2013; 2015)
FLT3 D835H (Baker et al, 2013; Smith et al, 2015)
FLT3 D835V (Smith et al, 2012; 2013; 2015)
FLT3 D835Y (Moore et al, 2012; Nguyen et al, 2017; Smith et al, 2012; 2013; 2015)
Failed reaction: it does not take place, and no products form. Normal inputs: sorafenib-resistant FLT3 mutants [plasma membrane] + sorafenib [cytosol]
Where:
  sorafenib-resistant FLT3 mutants = any of FLT3 A627P, FLT3 F691L, FLT3 F691I, FLT3 D835A, FLT3 D835F, FLT3 D835H, FLT3 D835V, FLT3 D835Y, FLT3 D835del, FLT3 A848P, FLT3 Y842C, FLT3 Y842H
  FLT3 D835del: with Deletion of residues 835 to 835
  sorafenib = sorafenib [Guide to Pharmacology:5711]
PMID: 22354205, 20520641, 28077790

Genes (1): FLT3